Phenylalanyl-tRNA synthetase beta chain (pheT, b1713, UniProt P07395); also called Phenylalanine--tRNA ligase beta chain, PheRS

Organism: Escherichia coli K-12 MG1655
EC: 6.1.1.20
Location: Cytoplasm
General function: Involved in RNA binding
Specific function: ATP + L-phenylalanine + tRNA(Phe) = AMP + diphosphate + L-phenylalanyl-tRNA(Phe)

Reactions
Adenosine triphosphate + L-Phenylalanine + tRNA(Phe) <=> Adenosine monophosphate + L-Phenylalanyl-tRNA(Phe) + Pyrophosphate
Adenosine triphosphate + L-Phenylalanine + tRNA(Phe) <=> Adenosine monophosphate + Pyrophosphate + L-Phenylalanyl-tRNA(Phe)
L-Phenylalanine + Adenosine triphosphate + Hydrogen ion + tRNA(Phe) => Adenosine monophosphate + Pyrophosphate + L-phenylalanyl-tRNA(Phe)

Metabolites
Adenosine monophosphate; Adenosine triphosphate; Hydrogen ion; L-Phenylalanine; Pyrophosphate

Gene Ontology
Component: cell part; cytoplasm; intracellular part
Function: adenyl nucleotide binding; adenyl ribonucleotide binding; aminoacyl-tRNA ligase activity; ATP binding; binding; catalytic activity; cation binding; ion binding; ligase activity; ligase activity, forming aminoacyl-tRNA and related compounds; ligase activity, forming carbon-oxygen bonds; magnesium ion binding; metal ion binding; nucleic acid binding; nucleoside binding; nucleotide binding; phenylalanine-tRNA ligase activity; purine nucleoside binding; RNA binding; tRNA binding
Process: biosynthetic process; cellular macromolecule biosynthetic process; cellular macromolecule metabolic process; macromolecule biosynthetic process; macromolecule metabolic process; metabolic process; ncRNA metabolic process; phenylalanyl-tRNA aminoacylation; RNA metabolic process; translation; tRNA aminoacylation; tRNA aminoacylation for protein translation; tRNA metabolic process; tRNA processing

References
PMID 9097039, PMID 9278503, PMID 16738553, PMID 2991205